Monoalkylmonoacylglycero-3-phosphate

SwissLipids class SLM:000055210.
Abbreviation: PA(O-)
Synonyms: Phosphatidate (O-)
Parent class: Glycerophosphates
Formula: C3H5O6PR2
SMILES: [O-]P([O-])(=O)OCC(CO[*])O[*]
ChEBI: CHEBI:78184
Subclasses: 1-O-alkyl-2-acyl-glycero-3-phosphate; 1-O-(alk-1-enyl)-2-acyl-glycero-3-phosphate
Lipid structures in the class: 2070